MNXR185348: reaction in the MetaNetX namespace

Reaction: Reduced flavin (MNXM728242) + L-trihomomethionine (MNXM730749) + O2 (MNXM735438) = Flavin (MNXM729101) + N-hydroxy-L-trihomomethionine (MNXM736769) + H2O (WATER)
Not balanced or not checked.
Compounds:
- Reduced flavin (MNXM728242; seedM:cpd21035), C12H11N4O2*, charge 0, SMILES [*]N1C2=CC(C)=C(C)C=C2NC2C(=O)NC(=O)N=C21
- L-trihomomethionine (MNXM730749; chebi:134633), C8H17NO2S, charge 0, SMILES CSCCCCC[C@H]([NH3+])C(=O)[O-]
- O2 (MNXM735438; chebi:15379), O2, charge 0, SMILES O=O
- Flavin (MNXM729101; seedM:cpd11630), C12H9N4O2*, charge 0, SMILES [*]N1C2=CC(C)=C(C)C=C2N=C2C(=O)NC(=O)N=C21
- N-hydroxy-L-trihomomethionine (MNXM736769; chebi:134666), C8H16NO3S, charge -1, SMILES CSCCCCC[C@H](NO)C(=O)[O-]
- H2O (WATER; mnx:WATER), H2O, charge 0, SMILES [H]O[H]

The same reaction in each source database:
- ModelSEED rxn43748: O2 + Trihomomethionine + Reduced flavin = H2O + 2 H+ + Flavin + N-hydroxytrihomomethionine
